OptFlux repository model iAK692: Gluconeogenesis
Organism: an organism that the file does not name
1 reaction and 3 genes.

1. SP0025, EC 3.2.1.-
   branching-glycogen => glycogen  (cytosol)
   Genes: SPLC1_S170310 or SPLC1_S171440 or SPLC1_S540310